MNXR159135: Lecithin-Cholesterol Acyltransferase, Formation of 1-Tridecanoylglycerophosphoethanolamine (C13:0 Pe)

Reaction: Cholesterol ester (from FULLR2) + 1-Tridecanoylglycerophosphoethanolamine (C13:0 Pe) = phosphatidylethanolamine + cholesterol
Not balanced or not checked.
Compounds:
- Cholesterol ester (from FULLR2) (MNXM10930; biggM:xolest2_hs), C28H45O2*, charge 0, SMILES [*]C(=O)O[C@H]1CC[C@@]2(C)C(=CC[C@H]3[C@@H]4CC[C@H]([C@H](C)CCCC(C)C)[C@@]4(C)CC[C@@H]32)C1
- 1-Tridecanoylglycerophosphoethanolamine (C13:0 Pe) (MNXM744821; biggM:pe13_hs), C18H38NO7P, charge 0, SMILES CCCCCCCCCCCCC(=O)OCC(O)COP(=O)(O)OCCN
- phosphatidylethanolamine (MNXM115; chebi:16038), C7H12NO8P*2, charge 0, SMILES [*]C(=O)OCC(COP(=O)(O)OCCN)OC([*])=O
- cholesterol (MNXM726122; chebi:16113), C27H46O, charge 0, SMILES CC(C)CCC[C@@H](C)[C@H]1CC[C@H]2[C@@H]3CC=C4C[C@@H](O)CC[C@]4(C)[C@H]3CC[C@]12C

The same reaction in each source database:
- BiGG LCAT46e (Lecithin-Cholesterol Acyltransferase, Formation of 1-Tridecanoylglycerophosphoethanolamine (C13:0 Pe)): Cholesterol ester (from FULLR2) + 1-Tridecanoylglycerophosphoethanolamine (C13:0 Pe) = Chsterol c + Phosphatidylethanolamine (homo sapiens)
